SLC46 family of folate transporters
Organism: Homo sapiens
Source: scConnect, family

Members (3):
1. SLC46A1, SLC46A2, SLC46A3